Pathway: Mucin type O-glycan biosynthesis - Homo sapiens (human)
KEGG pathway hsa00512
Organism: Homo sapiens (human) (Eukaryotes > Animals > Mammals > Primates)
Class: Metabolism > Glycan biosynthesis and metabolism

O-glycans are a class of glycans that modify serine or threonine residues of proteins. Biosynthesis of O-glycans starts from the transfer of N-acetylgalactosamine (GalNAc) to serine or threonine. The first GalNAc may be extended with sugars including galactose, N-acetylglucosamine, fucose, or sialic acid, but not mannose, glucose, or xylose. Depending on the sugars added, there are four common O-glycan core structures, cores 1 through 4, and an additional four, cores 5 though 8. Mucins are highly O-glycosylated glycoproteins ubiquitous in mucous secretions on cell surfaces and in body fluids. Mucin O-glycans can be branched, and many sugars or groups of sugars are antigenic. Important modifications of mucin O-glycans include O-acetylation of sialic acid and O-sulfation of galactose and N-acetylglucosamine.

O-glycan biosynthesis, mucin type core (module M00056, complete in this genome):
Step 1: [Protein]-L-serine + UDP-N-acetyl-D-galactosamine => Tn antigen. UDP-N-acetyl-D-galactosamine + [Protein]-L-serine <=> UDP + Tn antigen (R05907, EC 2.4.1.41). Catalysed by polypeptide N-acetylgalactosaminyltransferase: POC1B-GALNT4 (100528030), GALNT6 (11226), GALNT5 (11227), GALNT13 (114805), GALNT15 (117248), GALNTL5 (168391), GALNT1 (2589), GALNT2 (2590), GALNT3 (2591), GALNT8 (26290), GALNT18 (374378), GALNTL6 (442117), GALNT9 (50614), GALNT7 (51809), GALNT10 (55568), GALNT16 (57452), GALNT11 (63917), GALNT17 (64409), GALNT14 (79623), GALNT12 (79695), GALNT4 (8693).
Step 2: Tn antigen => Thomsen-Friedenreich antigen. UDP-D-galactose + Tn antigen <=> UDP + Thomsen-Friedenreich antigen (R05908, EC 2.4.1.122). Catalysed by glycoprotein-N-acetylgalactosamine 3-beta-galactosyltransferase: C1GALT1 (56913); C1GALT1-specific chaperone 1: C1GALT1C1 (29071), C1GALT1C1L (728819).
Step 3: Thomsen-Friedenreich antigen => (Gal)1 (GalNAc)1 (GlcNAc)1 (Ser/Thr)1. UDP-N-acetyl-D-glucosamine + Thomsen-Friedenreich antigen <=> UDP + G00025 (R05912, EC 2.4.1.102). Catalysed by beta-1,3-galactosyl-O-glycosyl-glycoprotein beta-1,6-N-acetylglucosaminyltransferase: GCNT1 (2650); N-acetylglucosaminyltransferase 3, mucin type: GCNT3 (9245); beta-1,6-N-acetylglucosaminyltransferase 4: GCNT4 (51301).
Step 4: From the product of step 1: Tn antigen => (GalNAc)1 (GlcNAc)1 (Ser/Thr)1. UDP-N-acetyl-D-glucosamine + Tn antigen <=> UDP + G00028 (R05909, EC 2.4.1.147). Catalysed by acetylgalactosaminyl-O-glycosyl-glycoprotein beta-1,3-N-acetylglucosaminyltransferase: B3GNT6 (192134).
Step 5: (GalNAc)1 (GlcNAc)1 (Ser/Thr)1 => (GalNAc)1 (GlcNAc)2 (Ser/Thr)1. UDP-N-acetyl-D-glucosamine + G00028 <=> UDP + G00029 (R05915, EC 2.4.1.148). Catalysed by N-acetylglucosaminyltransferase 3, mucin type: GCNT3.
Step 6: From the product of step 1: Tn antigen => (GalNAc)1 (GlcNAc)1 (Ser/Thr)1. UDP-N-acetyl-D-glucosamine + Tn antigen <=> UDP + G00031 (R05910, EC 2.4.1.102). Catalysed by beta-1,3-galactosyl-O-glycosyl-glycoprotein beta-1,6-N-acetylglucosaminyltransferase: GCNT1.

Further reactions:
Tn antigen => Sialyl-Tn antigen. CMP-N-acetylneuraminate + Tn antigen <=> CMP + Sialyl-Tn antigen (R05911, EC 2.4.3.3). Catalysed by alpha-N-acetylgalactosaminide alpha-2,6-sialyltransferase (sialyltransferase 7A): ST6GALNAC1 (55808).
Thomsen-Friedenreich antigen => Sialyl T antigen. CMP-N-acetylneuraminate + Thomsen-Friedenreich antigen <=> CMP + Sialyl T antigen (R05913, EC 2.4.3.4). Catalysed by beta-galactoside alpha-2,3-sialyltransferase (sialyltransferase 4A): ST3GAL1 (6482); beta-galactoside alpha-2,3-sialyltransferase (sialyltransferase 4B): ST3GAL2 (6483).
Sialyl T antigen => (Gal)1 (GalNAc)1 (Neu5Ac)2 (Ser/Thr)1. CMP-N-acetylneuraminate + Sialyl T antigen <=> CMP + G00027 (R05914, EC 2.4.3.3, 2.4.3.7). Catalysed by N-acetylgalactosaminide alpha-2,6-sialyltransferase (sialyltransferase 7C): ST6GALNAC3 (256435); N-acetylgalactosaminide alpha-2,6-sialyltransferase (sialyltransferase 7D): ST6GALNAC4 (27090); alpha-N-acetylgalactosaminide alpha-2,6-sialyltransferase (sialyltransferase 7A): ST6GALNAC1; alpha-N-acetylgalactosaminide alpha-2,6-sialyltransferase (sialyltransferase 7B): ST6GALNAC2 (10610).
Thomsen-Friedenreich antigen => (Gal)1 (GalNAc)1 (Neu5Ac)1 (Ser/Thr)1. CMP-N-acetylneuraminate + Thomsen-Friedenreich antigen <=> CMP + G10794 (R12704, EC 2.4.3.3). Catalysed by alpha-N-acetylgalactosaminide alpha-2,6-sialyltransferase (sialyltransferase 7A): ST6GALNAC1; alpha-N-acetylgalactosaminide alpha-2,6-sialyltransferase (sialyltransferase 7B): ST6GALNAC2.
Thomsen-Friedenreich antigen => (Gal)1 (GalNAc)1 (GlcNAc)1 (Ser/Thr)1. UDP-N-acetyl-D-glucosamine + Thomsen-Friedenreich antigen <=> UDP + G13153 (R12705). Catalysed by beta-1,3-N-acetylglucosaminyltransferase 3: B3GNT3 (10331).
(GalNAc)1 (GlcNAc)1 (Ser/Thr)1 => (Gal)1 (GalNAc)1 (GlcNAc)1 (Ser/Thr)1. UDP-D-galactose + G00031 <=> UDP + G00032 (R07628, EC 2.4.1.-). Catalysed by beta-1,4-galactosyltransferase 5: B4GALT5 (9334).

Compounds on the reference map, across all species:
[Protein]-L-serine; Tn antigen; Thomsen-Friedenreich antigen; (Gal)1 (GalNAc)1 (GlcNAc)1 (Ser/Thr)1; Sialyl T antigen; (Gal)1 (GalNAc)1 (Neu5Ac)2 (Ser/Thr)1; (GalNAc)1 (GlcNAc)1 (Ser/Thr)1; (GalNAc)1 (GlcNAc)2 (Ser/Thr)1; (GalNAc)2 (Ser/Thr)1; (GalNAc)1 (GlcNAc)1 (Ser/Thr)1; (Gal)1 (GalNAc)1 (GlcNAc)1 (Ser/Thr)1; (GalNAc)2 (Ser/Thr)1; (Gal)1 (GalNAc)1 (Ser/Thr)1; Sialyl-Tn antigen; UDP-N-acetyl-D-galactosamine; (Gal)1 (GalNAc)1 (Neu5Ac)1 (Ser/Thr)1; (Gal)1 (GalNAc)1 (GlcNAc)1 (Ser/Thr)1

Modules complete in this genome:
O-glycan biosynthesis, mucin type core (M00056)

Related pathways:
Glycosaminoglycan biosynthesis - keratan sulfate

References:
Brockhausen I. Pathways of O-glycan biosynthesis in cancer cells. Biochim Biophys Acta 1473:67-95 (1999) doi:10.1016/S0304-4165(99)00170-1
Iwai T et al. Molecular cloning and characterization of a novel UDP-GlcNAc:GalNAc-peptide beta1,3-N-acetylglucosaminyltransferase (beta 3Gn-T6), an enzyme synthesizing the core 3 structure of O-glycans. J Biol Chem 277:12802-9 (2002) doi:10.1074/jbc.M112457200
Korekane H et al. Purification and cDNA cloning of UDP-GlcNAc:GlcNAcbeta1-3Galbeta1-4Glc(NAc)-R [GlcNAc to Gal]beta1,6N-acetylglucosaminyltransferase from rat small intestine: a major carrier of dIGnT activity in rat small intestine. Glycobiology 13:387-400 (2003) doi:10.1093/glycob/cwg044
van Die I et al. The acceptor substrate specificity of human beta4-galactosyltransferase V indicates its potential function in O-glycosylation. FEBS Lett 450:52-6 (1999) doi:10.1016/S0014-5793(99)00462-7
Marcos NT et al. Role of the human ST6GalNAc-I and ST6GalNAc-II in the synthesis of the cancer-associated sialyl-Tn antigen. Cancer Res 64:7050-7 (2004) doi:10.1158/0008-5472.CAN-04-1921
Lee YC et al. Molecular cloning and functional expression of two members of mouse NeuAcalpha2,3Galbeta1,3GalNAc GalNAcalpha2,6-sialyltransferase family, ST6GalNAc  III and IV. J Biol Chem 274:11958-67 (1999) doi:10.1074/jbc.274.17.11958
Kudelka MR et al. Simple sugars to complex disease--mucin-type O-glycans in cancer. Adv Cancer Res 126:53-135 (2015) doi:10.1016/bs.acr.2014.11.002
Yeh JC et al. Novel sulfated lymphocyte homing receptors and their control by a Core1 extension beta 1,3-N-acetylglucosaminyltransferase. Cell 105:957-69 (2001) doi:10.1016/S0092-8674(01)00394-4
